Regulon: GguR regulon
Species: Burkholderia glumae BGR1
Database: RegPrecise 3
Biological process: Glucarate utilization; Galactarate utilization
Regulator family: GntR/Others
Regulator locus tag: bglu_1g09940
Regulog: GguR - Burkholderia
Regulator type: Transcription factor
Size: 16 genes in 10 operons
Method: comparative genomics reconstruction; positions are relative to the first gene's start codon

Regulated operons:
- gudD-kdgD. Site: ATGTCATCAGACAACGT at -207 (score 5). Genes: gudD (bglu_2g00180): Glucarate dehydratase (EC 4.2.1.40); kdgD (bglu_2g00190): 5-dehydro-4-deoxyglucarate dehydratase (EC 4.2.1.41).
- kdgD. Sites: CAGTCATCATACAACAT at -186 (score 4.9); ATGTTGTACGATGACAT at -75 (score 5.2). Genes: kdgD (bglu_2g03730): 5-dehydro-4-deoxyglucarate dehydratase (EC 4.2.1.41).
- exuT-agl-omp. Sites: ACGTTGTCTGACGAGAT at -180 (score 4.5); AAGTGGTACGATGACTG at -90 (score 4.6). Genes: exuT (bglu_2g04250): Hexuronate transporter, MFS family; agl (bglu_2g04260): Alpha-glucosidase (EC 3.2.1.20); omp (bglu_2g04270): Outer membrane porin protein 32 precursor.
- pgl. Site: ATGTCATCGTATGACGT at -77 (score 5.1). Genes: pgl (bglu_2g07210): Polygalacturonase (EC 3.2.1.15).
- kgsD. Site: ATGTCGTCGTACAACTT at -212 (score 5.2). Genes: kgsD (bglu_2g03710): Alpha-ketoglutaric semialdehyde dehydrogenase (EC 1.2.1.26).
- gguR-udh. Sites: CAGTCATCGGATGACTT at -99 (score 5.1); CAGTCATCGTATAAGAT at -94 (score 4.4). Genes: gguR (bglu_1g09940): Predicted D-glucarate or D-galactorate utilization regulator, GntR family; udh (bglu_1g09950): Uronate dehydrogenase (EC 1.1.1.203).
- garD. Sites: ATGTCATCGTACAACAT at -164 (score 5.2); ATGTTGTATGATGACTG at -53 (score 4.9). Genes: garD (bglu_2g03740): D-galactarate dehydratase (EC 4.2.1.42).
- uxuP-uxuQ-uxuM. Site: CAGTCGTCTTATAACAT at -497 (score 4.9). Genes: uxuP (bglu_2g13770): Predicted glucuronate /galacturonate TRAP-type transporter, periplasmic component; uxuQ (bglu_2g13760): Predicted glucuronate /galacturonate TRAP-type transporter, small permease component; uxuM (bglu_2g13750): Predicted glucuronate /galacturonate TRAP-type transporter, large permease component.
- uxuF. Site: AAGTTATATGATGACGT at -114 (score 4.9). Genes: uxuF (bglu_2g05570): Predicted uronate lactonase, PF10282 family.
- gudP. Site: AAGTTGTACGACGACAT at -69 (score 5.2). Genes: gudP (bglu_2g03700): D-glucarate permease.
